Type: synthetic organic

Targets:
- AKT serine/threonine kinase 1 [AKT1] (inhibitor, inhibition; pKi 9.8; human; PMID 15956255)
- AKT serine/threonine kinase 2 [AKT2] (inhibitor, inhibition; pKi 9.8; human; PMID 15956255)
- AKT serine/threonine kinase 3 [AKT3] (inhibitor, inhibition; pKi 9.8; human; PMID 15956255)
- CDC42 binding protein kinase beta [CDC42BPB] (inhibitor, inhibition; human; PMID 19465931)
- phosphorylase kinase catalytic subunit gamma 1 [PHKG1] (inhibitor, inhibition; human; PMID 19465931)

Ligand: rizavasertib